Organism: Hamiltonella defensa subsp. Acyrthosiphon pisum (strain 5AT)

Sub-pathway: succinate from succinyl-CoA (ligase route)
Step 1 of 1: Succinate--CoA ligase [ADP-forming] subunit beta, gene sucC (HDEF_1889), UniProt C4K7D7, EC 6.2.1.5
  succinyl-CoA + ADP + phosphate => succinate + ATP + CoA [RHEA:17661]
  succinyl-CoA + GDP + phosphate => GTP + succinate + CoA [RHEA:22120]
  Cofactors: Mg(2+)
  Function: Succinyl-CoA synthetase functions in the citric acid cycle (TCA), coupling the hydrolysis of succinyl-CoA to the synthesis of either ATP or GTP and thus represents the only step of substrate-level phosphorylation in the TCA. The beta subunit provides nucleotide specificity of the enzyme and binds the substrate succinate, while the binding sites for coenzyme A and phosphate are found in the alpha subunit.
  Evidence for the pathway: by sequence model

Pathway: tricarboxylic acid cycle (carbohydrate metabolism) in Hamiltonella defensa subsp. Acyrthosiphon pisum (strain 5AT).
